Organism: Homo sapiens
Source: HPA subcellular, main location

Members (5):
- DHRS7B, PTPRR, SCHIP1, TPD52L1, WDR1

Category: Cell Junctions;Cytosol;Plasma membrane